EC 2.1.1.13: methionine synthase (BRENDA) (part 2 of 2)
Reaction: 5-methyltetrahydrofolate + L-homocysteine = tetrahydrofolate + L-methionine

Kenyon, S.H.; Waterfield, C.J.; Timbrell, J.A.; Nicolaou, A. Methionine synthase activity and sulphur amino acid levels in the rat liver tumour cells HTC and Phi-1 (2002), Biochem. Pharmacol., 63, 381-391.
Organisms: Rattus norvegicus
Protein: HTC and Phi-1 tumour cells
Application: medicine (comparison of enzyme in methionine dependent HTC cells and methionine independent Phi-1 cells)

Huang, L.; Zhang, J.; Hayakawa, T.; Tsuge, H. Assays of methylenetetrahydrofolate reductase and methionine synthase activities by monitoring 5-methyltetrahydrofolate and tetrahydrofolate using high-performance liquid chromatography with fluorescence detection (2001), Anal. Biochem., 299, 253-259.
Organisms: Bos taurus, Gallus gallus, Rattus norvegicus, Scombridae, Sus scrofa, Myzopsetta ferruginea
Protein: yellowtail [Myzopsetta ferruginea]
Specific activity: assay using HPLC with fluorescence detection [Gallus gallus, Rattus norvegicus, Sus scrofa, Bos taurus, Scombridae, Myzopsetta ferruginea]
Application: analysis (assay using HPLC with fluorescence detection) [Gallus gallus, Rattus norvegicus, Sus scrofa, Bos taurus, Scombridae, Myzopsetta ferruginea]

Isegawa, Y.; Watanabe, F.; Kitaoka, S.; Nakano, Y. Subcellular distribution of cobalamin-dependent methionine synthase in Euglena gracilis Z (1994), Phytochemistry, 35, 59-61.
Organisms: Euglena gracilis
Localisation: chloroplast (18% of total activity); cytosol (69% of total activity); mitochondrion (10% of total activity)

Zhou, Z.S.; Smith, A.E.; Matthews, R.G. L-Selenohomocysteine: One-step synthesis from L-selenomethionine and kinetic analysis as substrate for methionine synthases (2000), Bioorg. Med. Chem. Lett., 10, 2471-2475.
Organisms: Escherichia coli
Substrates and products: S-adenosyl-L-methionine + L-selenohomocysteine -> selenomethionine + S-adenosyl-L-homocysteine
KM: 0.017 mM for L-Selenohomocysteine; 0.069 mM for L-homocysteine

Peariso, K.; Zhou, Z.S.; Smith, A.E.; Matthews, R.G.; Penner-Hahn, J.E. characterization of the zinc sites in cobalamin-independent and cobalamin-dependent methionine synthase using zinc and selenium X-ray absorption spectroscopy (2001), Biochemistry, 40, 987-993.
Organisms: Escherichia coli
Metals and ions: Zn2+ characterization of zinc site

Bannerjee, R.V.; Harder, S.R.; Ragsdale, S.W.; Matthews, R.G. Mechanism of reductive activation of cobalamin-dependent methionine synthase: An electron paramagnetic resonance spectroelectrochemical study (1990), Biochemistry, 29, 1129-1135.
Organisms: Escherichia coli
Reaction and mechanism: 5-methyltetrahydrofolate + L-homocysteine = tetrahydrofolate + L-methionine mechanism
Organism: K12

Kacprzak, M.M.; Lewandowska, I.; Matthews, R.G.; Paszewski, A. Transcriptional regulation of methionine synthase by homocysteine and choline in Aspergillus nidulans (2003), Biochem. J., 376, 517-524.
Organisms: Aspergillus nidulans
Natural substrates and products: N5-methyltetrahydrofolate + L-homocysteine -> tetrahydrofolate + L-methionine (transcription is not regulated by Met, but is enhanced by homocysteine and repressed by choline and betaine. Synthesis of the enzyme is also regulated posttranscriptionally)

Ortiou, S.; Alberto, J.M.; Gueant, J.L.; Merten, M. Homocysteine increases methionine synthase mRNA level in Caco-2 cells (2004), Cell. Physiol. Biochem., 14, 407-414.
Organisms: Homo sapiens
Natural substrates and products: 5-methyltetrahydrofolate + L-homocysteine -> tetrahydrofolate + L-methionine (homocysteine increases methionine synthase mRNA level)
Source tissue: Caco-2 cell (adenocyrcinoma cell line)

Bandarian, V.; Pattridge, K.A.; Lennon, B.W.; Huddler, D.P.; Matthews, R.G.; Ludwig, M.L. Domain alteration switches B12-dependent methionine synthase to the activation conformation (2002), Nat. Struct. Biol., 9, 53-56.
Organisms: Escherichia coli
Protein: metH (P13009)
Cofactors: vitamin B12 (dependent)
Activators (+): S-adenosyl-L-methionine (required)
Crystal structure: 3.0 A structure of a 65000 Da C-terminal fragment of methionine synthase that spans the cobalamin- and the S-adenosylmethionine-binding domains, arranged in a conformation suitable for the methyl transfer from S-adenosylmethionine to cobalamin that occurs during activation

Narita, Y.; Taguchi, H.; Nakamura, T.; Ueda, A.; Shi, W.; Takabe, T. Characterization of the salt-inducible methionine synthase from barley leaves (2004), Plant Sci., 167, 1009-1016.
Organisms: Hordeum vulgare
Protein: L. cv. Harunanijo
Natural substrates and products: 5-methyltetrahydrofolate + L-homocysteine -> tetrahydrofolate + L-methionine (gene expression is induced by light, but more strongly induced under salt, drought and cold stresses and by treatment with ABA or H2O2)
Substrates and products: 5-methyltetrahydrofolate + L-homocysteine -> tetrahydrofolate + L-methionine
Localisation: cytosol
Source tissue: leaf

Evans, J.C.; Huddler, D.P.; Hilgers, M.T.; Romanchuk, G.; Matthews, R.G.; Ludwig, M.L. Structures of the N-terminal modules imply large domain motions during catalysis by methionine synthase (2004), Proc. Natl. Acad. Sci. USA, 101, 3729-3736.
Organisms: Thermotoga maritima
Cofactors: vitamin B12 (dependent on)
Crystal structure: sitting drop vapour diffusion method, crystal structures of the N-terminal substrate-binding module of the enzyme and their complexes with the substrates L-homocysteine and 5-methyltetrahydrofolate
Names used: MetH

Sarbia, M.; Stahl, M.; von Weyhern, C.; Weirich, G.; Puehringer-Oppermann, F. The prognostic significance of genetic polymorphisms (methylenetetrahydrofolate reductase C677T, methionine synthase A2756G, thymidilate synthase tandem repeat polymorphism) in multimodally treated oesophageal squamous cell carcinoma (2006), Br. J. Cancer, 94, 203-207.
Organisms: Homo sapiens
Substrates and products: N5-methyltetrahydropteroylmonoglutamate + L-homocysteine -> tetrahydropteroylmonoglutamate + L-methionine
Cofactors: vitamin B12
Source tissue: esophageal squamous cell carcinoma cell
Names used: MTR

Banks, E.C.; Doughty, S.W.; Toms, S.M.; Wheelhouse, R.T.; Nicolaou, A. Inhibition of cobalamin-dependent methionine synthase by substituted benzo-fused heterocycles (2007), FEBS J., 274, 287-299.
Organisms: Rattus norvegicus
Substrates and products: N5-methyltetrahydropteroylmonoglutamate + L-homocysteine -> tetrahydropteroylmonoglutamate + L-methionine
Cofactors: vitamin B12 (dependent)
Inhibitors (-): 1-methyl-5-amino-benzimidazole (IC50: more than 0.15 mM); 1-methyl-5-nitro-7-methoxybenzimidazole (IC50: 0.15 mM); 1-methyl-5-nitro-benzimidazole (IC50: more than 0.15 mM); 1-methylbenzimidazole (IC50: more than 0.15 mM); 2,1,3-benzothiadiazole (IC50: more than 0.15 mM); 2-nitro-1H-benzimidazole (IC50: 0.12 mM); 4-amino-2,1,3-benzothiadiazole (IC50: more than 0.15 mM); 4-nitro-2,1,3-benzothiadiazole (IC50: 0.08 mM); 5-amino-7-methoxy-N1-methylbenzimidazole (IC50: 0.095 mM); 5-amino-7-methoxybenzimidazole (IC50: more than 0.15 mM); 5-aminobenzimidazole (IC50: more than 0.15 mM); 5-methoxybenzimidazole (IC50: more than 0.15 mM); 5-nitro-7-methoxybenzimidazole (IC50: 0.1 mM); benzimidazole (IC50: more than 0.15 mM)
Ki: 0.017 mM for 4-nitro-2,1,3-benzothiadiazole (in 50 mM phosphate buffer, pH 7.4, at 37°C); 0.026 mM for 2-nitro-1H-benzimidazole (in 50 mM phosphate buffer, pH 7.4, at 37°C)
IC50: 0.08 mM for 4-nitro-2,1,3-benzothiadiazole (IC50: 0.08 mM); 0.095 mM for 5-amino-7-methoxy-N1-methylbenzimidazole (IC50: 0.095 mM); 0.1 mM for 5-nitro-7-methoxybenzimidazole (IC50: 0.1 mM); 0.12 mM for 2-nitro-1H-benzimidazole (IC50: 0.12 mM); 0.15 mM for 1-methyl-5-nitro-7-methoxybenzimidazole (IC50: 0.15 mM); 0.15 mM for benzimidazole (IC50: more than 0.15 mM); 0.15 mM for 1-methylbenzimidazole (IC50: more than 0.15 mM); 0.15 mM for 5-aminobenzimidazole (IC50: more than 0.15 mM); 0.15 mM for 5-methoxybenzimidazole (IC50: more than 0.15 mM); 0.15 mM for 1-methyl-5-nitro-benzimidazole (IC50: more than 0.15 mM); 0.15 mM for 1-methyl-5-amino-benzimidazole (IC50: more than 0.15 mM); 0.15 mM for 5-amino-7-methoxybenzimidazole (IC50: more than 0.15 mM); 0.15 mM for 2,1,3-benzothiadiazole (IC50: more than 0.15 mM); 0.15 mM for 4-amino-2,1,3-benzothiadiazole (IC50: more than 0.15 mM)
KM: 0.006 mM for L-homocysteine (in 50 mM phosphate buffer, pH 7.4, at 37°C); 0.025 mM for N5-methyltetrahydropteroylmonoglutamate (in 50 mM phosphate buffer, pH 7.4, at 37°C)
Source tissue: liver
Purification: DEAE cellulose batch chromatography and Q-sepharose column chromatography
Names used: 5-methyltetrahydrofolate-homocysteine transmethylase; MetS

Wolthers, K.R.; Toogood, H.S.; Jowitt, T.A.; Marshall, K.R.; Leys, D.; Scrutton, N.S. Crystal structure and solution characterization of the activation domain of human methionine synthase (2007), FEBS J., 274, 738-750.
Organisms: Homo sapiens
Substrates and products: N5-methyltetrahydropteroylmonoglutamate + L-homocysteine -> tetrahydropteroylmonoglutamate + L-methionine
Cofactors: vitamin B12 dependent
Variants: D963E /K1071N reduced activity
Subunits: dimer 2 * 40000, SDS-PAGE; monomer 1 * 43100, light scattering
Molecular weight: 36200 sedimentation in high salt buffer; 40000 2 * 40000, SDS-PAGE; 43100 1 * 43100, light scattering
Crystal structure: sitting drop vapour diffusion method in reservoir solution of 0.1 M Tris/HCl pH 7.5 containing 0.1-0.4 M sodium acetate, 10-12% poly(ethylene glycol) 8000 and 10-12% poly(ethyleneglycol) 1000
Cloning: expressed in Escherichia coli BL21(DE3) cells
Purification: Ni-NTA resin HisTrap column chromatography, HiPrep Q Sepharose column chromatography, and Resource Q column chromatography
Names used: 5-methyltetrahydrofolate homocysteine methyltransferase

Oltean, S.; Banerjee, R. A B12-responsive internal ribosome entry site (IRES) element in human methionine synthase (2005), J. Biol. Chem., 280, 32662-32668.
Organisms: Homo sapiens
Cofactors: vitamin B12
Names used: MS

Yamada, K.; Gravel, R.A.; Toraya, T.; Matthews, R.G. Human methionine synthase reductase is a molecular chaperone for human methionine synthase (2006), Proc. Natl. Acad. Sci. USA, 103, 9476-9481.
Organisms: Homo sapiens
Substrates and products: N5-methyltetrahydropteroylmonoglutamate + L-homocysteine -> tetrahydropteroylmonoglutamate + L-methionine
Cofactors: vitamin B12 (required for activity)
Specific activity: 1.94 µmol/min/mg (after 279fold purification at 37°C); 2.53 µmol/min/mg (crude cell extract at 37°C)
Thermal stability: 37 °C (the apoenzyme preincubated in the absence of methyl synthase reductase almost completely loses the ability to form holoenzyme after the subsequent addition of methylcobalamin and incubation at 37°C for 10 min)
Cloning: expressed in Sf9 insect cells
Purification: cobalamin affinity chromatography
Names used: MS

Tang, C.; Zhang, Z.; Xu, B.; Li, M.; Liu, J.; Cui, J. Two newly synthesized 5-methyltetrahydrofolate-like compounds inhibit methionine synthase activity accompanied by cell cycle arrest in G1/S phase and apoptosis in vitro (2008), Anticancer Drugs, 19, 697-704.
Organisms: Homo sapiens
Substrates and products: N5-methyltetrahydropteroylmonoglutamate + L-homocysteine -> tetrahydropteroylmonoglutamate + L-methionine
Inhibitors (-): ZL-031 (i.e. diethyl N-[4-[(2-[2,4-diamino-5-(2,3-dibromopropane)-5,6,7,8-tetrahydropyrido(3,2-d)pyrimidin-6-yl]methyl)amino]3-bromo-benzoyl]L-glutamate); ZL-033 (i.e. N-[4-[(2-[2,4-diamino-5-(2,3-dibromopropane)-5,6,7,8-tetrahydropyrido(3,2-d)pyrimidin-6-yl]methyl)amino]3-bromo-benzoyl]L-glutamic acid)
IC50: 0.0014 mM for ZL-033 (at 37°C); 0.01 mM for ZL-031 (at 37°C)
Source tissue: HL-60 cell
Names used: 5-methyltetrahydrofolate-homocysteine methyltransferase

Roeder, S.; Dreschler, K.; Wirtz, M.; Cristescu, S.M.; van Harren, F.J.; Hell, R.; Piechulla, B. SAM levels, gene expression of SAM synthetase, methionine synthase and ACC oxidase, and ethylene emission from N. suaveolens flowers (2009), Plant Mol. Biol., 70, 535-546.
Organisms: Nicotiana suaveolens
Substrates and products: N5-methyltetrahydropteroylmonoglutamate + L-homocysteine -> tetrahydropteroylmonoglutamate + L-methionine
Expression: up-regulated (maximum mRNA accumulations of methionine synthase MS1 is attained in the evening)
Source tissue: flower; petal
Names used: MS1

Prasannan, P.; Suliman, H.S.; Robertus, J.D. Kinetic analysis of site-directed mutants of methionine synthase from Candida albicans (2009), Biochem. Biophys. Res. Commun., 382, 730-734.
Organisms: Candida albicans
Substrates and products: N5-methyltetrahydropteroylmonoglutamate + L-homocysteine -> tetrahydropteroylmonoglutamate + L-methionine
KM: 0.029 mM for L-homocysteine (in 50 mM potassium phosphate (pH 7.2), 50 mM Tris-HCl (pH 7.2), 0.1 mM MgSO4, and 10 mM dithiothreitol, at 37°C); 0.165 mM for N5-methyltetrahydropteroylmonoglutamate (in 50 mM potassium phosphate (pH 7.2), 50 mM Tris-HCl (pH 7.2), 0.1 mM MgSO4, and 10 mM dithiothreitol, at 37°C)
Variants: D504A (the mutant exhibits 4% of wild type activity); D504N (the mutant exhibits 11% of wild type activity); D504S (the mutant exhibits 7% of wild type activity); D614A (the mutant exhibits less than 2% of wild type activity); D614N (the mutant exhibits less than 2% of wild type activity); D614S (the mutant exhibits 11% of wild type activity); E620Q (the mutation has no effect on enzyme activity); E620S (the mutation has no effect on enzyme activity); H128N (the mutant is 5fold less active compared to the wild type GST fusion protein); R530A (the mutant exhibits 33% of wild type activity); S448A (the mutant exhibits 67% of wild type activity); W576F (the mutant is 3fold less active compared to the wild type GST fusion protein); W576Y (the mutant is 8fold less active compared to the wild type GST fusion protein); Y527F (the mutant exhibits 67% of wild type activity)
Molecular weight: 86000 Da (SDS-PAGE); 112000 Da (GST fusion protein, SDS-PAGE)
Cloning: expressed as a GST fusion protein in Saccharomyces cerevisiae strain SDYalpha
Purification: glutathione agarose column chromatography
Names used: Met6p

Naushad, S.; Jain Jamal, M.; Prasad, C.; Rama Devi, A. Relationship between methionine synthase, methionine synthase reductase genetic polymorphisms and deep vein thrombosis among South Indians (2008), Clin. Chem. Lab. Med., 46, 73-79.
Organisms: Homo sapiens
Application: medicine the A2756G polymorphism is not a risk factor for deep vein thrombosis among South Indians
Names used: MTR

Bera, S.; Wallimann, T.; Ray, S.; Ray, M. Enzymes of creatine biosynthesis, arginine and methionine metabolism in normal and malignant cells (2008), FEBS J., 275, 5899-5909.
Organisms: Mus musculus
Expression: up-regulated (high expression in tumor cells)
Source tissue: blood; Ehrlich ascites carcinoma cell; kidney; sarcoma cell (S180 cells); skeletal muscle
Names used: methionine synthase

Wolthers, K.R.; Scrutton, N.S. Cobalamin uptake and reactivation occurs through specific protein interactions in the methionine synthase-methionine synthase reductase complex (2009), FEBS J., 276, 1942-1951.
Organisms: Homo sapiens
Substrates and products: N5-methyltetrahydropteroylmonoglutamate + L-homocysteine -> tetrahydropteroylmonoglutamate + L-methionine
Cofactors: Cobalamin (cobalamin serves as an intermediary in methyl transfer reactions, and it cycles between the methylcob(III)alamin and cob(I)alamin forms)
Activators (+): aquacob(III)alamin (the addition of 0.05 mM aquacob(III)alamin to the crude extract results in an about 13fold increase in activity which is not greatly affected by the addition of cytochrome P450 reductase or reductase domain of neuronal nitric oxide synthase); methionine synthase reductase (restores the activity of human methionine synthase through reductive methylation of methionine synthase-bound cob(II)alamin. Oxidized methionine synthase reductase does not reactivate methionine synthase, the presence of methionine synthase reductase along with AqCbl or MeCbl causes a dramatic increase in methionine synthase activity (7fold for AqCbl and 20fold for MeCbl) as compared to the cofactor alone); methylcob(III)alamin (the addition of 0.05 mM methylcob(III)alamin to the crude extract results in an about 6fold increase in activity which is not greatly affected by the addition of cytochrome P450 reductase or reductase domain of neuronal nitric oxide synthase); NADPH (reactivation of methionine synthase is dependent on NADPH concentration in a hyperbolic manner with maximum activity at about 0.2 mM)
Specific activity: 0.0005 µmol/min/mg (recombinant enzyme from crude extract, in 0.2 M potassium phosphate buffer (pH 7.2), at 37°C); 1.54 µmol/min/mg (recombinant enzyme after 3669fold purification, in 0.2 M potassium phosphate buffer (pH 7.2), at 37°C)
Cloning: expressed in Pichia pastoris cells
Purification: Q-Sepharose column chromatography and cobalamin affinity chromatography
Names used: MetS; N-methyltetrahydrofolate:L-homocysteine methyltransferase

Liptak, M.D.; Datta, S.; Matthews, R.G.; Brunold, T.C. Spectroscopic study of the cobalamin-dependent methionine synthase in the activation conformation: effects of the Y1139 residue and S-adenosylmethionine on the B12 cofactor (2008), J. Am. Chem. Soc., 130, 16374-16381.
Organisms: Escherichia coli
Substrates and products: N5-methyltetrahydropteroylmonoglutamate + L-homocysteine -> tetrahydropteroylmonoglutamate + L-methionine
Cofactors: vitamin B12 (dependent on)
Variants: I690C/G743C (the variant of a C-terminal fragment of MetH locks the enzyme into the activation conformation without perturbing any of the residues in the vicinity of the active site); I690C/G743C/Y1139F (the I690C/G743C MetH variant is trapped in the activation conformation)
Cloning: mutant enzymes I690C/G743C and I690C/G743C/Y1139 are expressed in Escherichia coli Hms174(DE3) cells
Purification: Hi-Trap column chromatography and MonoQ column chromatography
Names used: MetH

Brosnan, J.T.; Wijekoon, E.P.; Warford-Woolgar, L.; Trottier, N.L.; Brosnan, M.E.; Brunton, J.A.; Bertolo, R.F. Creatine synthesis is a major metabolic process in neonatal piglets and has important implications for amino acid metabolism and methyl balance (2009), J. Nutr., 139, 1292-1297.
Organisms: Sus scrofa
Protein: 7 to 8-d-old piglets, milk from lactating sows
Specific activity: 0.00017 µmol/min/mg (muscle); 0.00043 µmol/min/mg (intestine); 0.0023 µmol/min/mg (pancreas); 0.003 µmol/min/mg (brain); 0.0073 µmol/min/mg (kidney); 0.0327 µmol/min/mg (liver)
Source tissue: blood; blood plasma; brain; kidney; liver; milk; pancreas; skeletal muscle; small intestine; stomach
pH optimum: 7 (assay at)
Names used: methionine synthase

Koutmos, M.; Pejchal, R.; Bomer, T.M.; Matthews, R.G.; Smith, J.L.; Ludwig, M.L. Metal active site elasticity linked to activation of homocysteine in methionine synthases (2008), Proc. Natl. Acad. Sci. USA, 105, 3286-3291.
Organisms: Thermotoga maritima
Substrates and products: N5-methyltetrahydropteroylmonoglutamate + L-homocysteine -> tetrahydropteroylmonoglutamate + L-methionine
Cofactors: vitamin B12
Metals and ions: Zn2+ (zinc is coordinated by Cys-207, Cys-272, and Cys-273)
Crystal structure: hanging drop vapor diffusion method, using 25% 1,2-propanediol, 10% (v/v) glycerol, 5% (w/v) PEG 3000, 100 mM potassium citrate, pH 4.8, 15% (v/v) 1,2,3-heptanetriol, and 100 mM YCl3 (final pH, 5.2), at 4°C
Names used: cobalamin-dependent methionine synthase; MetH

Datta, S.; Koutmos, M.; Pattridge, K.A.; Ludwig, M.L.; Matthews, R.G. A disulfide-stabilized conformer of methionine synthase reveals an unexpected role for the histidine ligand of the cobalamin cofactor (2008), Proc. Natl. Acad. Sci. USA, 105, 4115-4120.
Organisms: Escherichia coli
Protein: metH (P13009)
Substrates and products: N5-methyltetrahydropteroylmonoglutamate + L-homocysteine -> tetrahydropteroylmonoglutamate + L-methionine
Cofactors: vitamin B12
Variants: I690C/G743C (the mutant is locked in the reactivation conformation and found in both His-on and -off states)
Crystal structure: the 65-kDa I690C/G743C MetH fragment is crystallized by the microbatch method, using 0.2 M potassium nitrate and 20% (w/v) PEG3350
Cloning: expressed in Escherichia coli Hms174(DE3) cells
Purification: Ni-charged HiTrap chelating column chromatography and Mono Q column chromatography
Names used: B12-dependent methionine synthase; MetH

Koutmos, M.; Datta, S.; Pattridge, K.A.; Smith, J.L.; Matthews, R.G. Insights into the reactivation of cobalamin-dependent methionine synthase (2009), Proc. Natl. Acad. Sci. USA, 106, 18527-18532.
Organisms: Escherichia coli
Protein: metH (P13009)
Substrates and products: N5-methyltetrahydropteroylmonoglutamate + L-homocysteine -> tetrahydropteroylmonoglutamate + L-methionine
Cofactors: vitamin B12
Variants: Y1139F (the mutation lowers the cobalamine reduction potential from -490 mV to -540 mV)
Crystal structure: hanging drop vapor diffusion method using 0.2 M potassium nitrate, 18% (w/v) PEG3350, or microbatch vapor diffusion method using 0.2 M potassium nitrate, 20% (w/v) PEG3350, 50 mM HEPES pH 7.5
Cloning: expressed in Escherichia coli Hms174(DE3) cells
Purification: nickel affinity chromatography using a Hi-Trap and a MonoQ column
Names used: cobalamin-dependent methionine synthase; MetH

Wang, Y.C.; Chen, Y.M.; Lin, Y.J.; Liu, S.P.; Chiang, E.P. GNMT expression increases hepatic folate contents and folate-dependent methionine synthase-mediated homocysteine remethylation (2011), Mol. Med., 17, 486-494.
Organisms: Mus musculus
Expression: down-regulated (Glycine N-methyltransferase disruption significantly reduces hepatic expression)
Source tissue: liver
Names used: folate-dependent methionine synthase

Elshihawy, H.; Helal, M.A.; Said, M.; Hammad, M.A. Design, synthesis, and enzyme kinetics of novel benzimidazole and quinoxaline derivatives as methionine synthase inhibitors (2014), Bioorg. Med. Chem., 22, 550-558.
Organisms: Rattus norvegicus
Protein: Mtr (Q9Z2Q4)
Inhibitors (-): 4-(7-nitroquinoxalin-2-yl)benzoic acid (mixed inhibition type); 4-nitro-N-[2-(5-nitro-1H-benzimidazol-2-yl)ethyl]benzamide (competitive inhibition); N-[(5-nitro-1H-benzimidazol-2-yl)methyl]benzamide (mixed inhibition type)
IC50: 0.009 mM for 4-(7-nitroquinoxalin-2-yl)benzoic acid (pH 7.4, 37°C); 0.018 mM for 4-nitro-N-[2-(5-nitro-1H-benzimidazol-2-yl)ethyl]benzamide (pH 7.4, 37°C); 0.02 mM for N-[(5-nitro-1H-benzimidazol-2-yl)methyl]benzamide (pH 7.4, 37°C)
Source tissue: liver
Crystal structure: docking studies for inhibitors 4-(7-nitroquinoxalin-2-yl)benzoic acid, N-[(5-nitro-1H-benzimidazol-2-yl)methyl]benzamide, and 4-nitro-N-[2-(5-nitro-1H-benzimidazol-2-yl)ethyl]benzamide. Polar residues within the binding site of 5-methyltetrahydrofolate, namely, Asn404, Asn458, Asp525, Asn567, and Arg579, are critical for the interaction with substrate

Hayashi, T.; Morita, Y.; Mizohata, E.; Oohora, K.; Ohbayashi, J.; Inoue, T.; Hisaeda, Y. Co(II)/Co(I) reduction-induced axial histidine-flipping in myoglobin reconstituted with a cobalt tetradehydrocorrin as a methionine synthase model (2014), Chem. Commun. (Camb. ), 50, 12560-12563.
Organisms: synthetic construct
Cofactors: Cobalamin (preparation of a synthetic conjugate between apomyoglobin and cobalt tetradehydrocorrin to replicate the coordination behavior of cob(I)alamin in methionine synthase. The tetracoordinated Co(I) species is formed through the cleavage of the axial Co-His93 ligation after the reduction of the penta-coordinated Co(II) cofactor in the heme pocket)
Crystal structure: design and preparation of myoglobin reconstituted with the cobalt corrinoid complex, Co(TDHC) as a simple model for the active site. In the heme pocket of myoglobin, CoII(TDHC) is tightly bound and provides a model of the baseoff/His-on state of the cobalamin binding domain of methionine synthase, and the intermediate, the tetra-coordinated Co(I) species, is detectable in the protein matrix

Deng, X.; Guo, Y.; Tian, C.; Liu, J.; Wang, X.; Zhang, Z. Design, synthesis and activities of aziridine derivatives of N5-methyltetrahydrofolate against methionine synthase (2015), Chem. Res. Chin. Univ., 31, 742-745.
Organisms: Homo sapiens
Inhibitors (-): N-(3-bromo-4-[[(1-[2-[(2,2-dimethylpropanoyl)amino]-4-methyl-6-oxo-1,6-dihydropyrimidin-5-yl]aziridin-2-yl)methyl](methyl)amino]benzoyl)-L-glutamic acid
IC50: 0.00415 mM for N-(3-bromo-4-[[(1-[2-[(2,2-dimethylpropanoyl)amino]-4-methyl-6-oxo-1,6-dihydropyrimidin-5-yl]aziridin-2-yl)methyl](methyl)amino]benzoyl)-L-glutamic acid (pH 7.2, 37°C)
Source tissue: HL-60 cell

Fofou-Caillierez, M.B.; Mrabet, N.T.; Chery, C.; Dreumont, N.; Flayac, J.; Pupavac, M.; Paoli, J.; Alberto, J.M.; Coelho, D.; Camadro, J.M.; Feillet, F.; Watkins, D.; Fowler, B.; Rosenblatt, D.S.; Gueant, J.L. Interaction between methionine synthase isoforms and MMACHC: characterization in cblG-variant, cblG and cblC inherited causes of megaloblastic anaemia (2013), Hum. Mol. Genet., 22, 4591-4601.
Organisms: Homo sapiens
Function: physiological function (the interaction of methionine synthase with cytosolic cobalamin trafficking chaperone MMACHC may play a role in the regulation of the cellular processing of cobalamins that is required for cobalamin cofactor synthesis)
Application: medicine (fibroblasts of patients with cblG-variant megaloblastic anaemia, i.e. undetectable methionine synthase activity, show decreased conversion of cyanocobalamin to hydroxocobalamin, similar to that observed in cblC fibroblasts. Alternative splicing in cells from the cblG variant produces an MTR-201 transcript that encodes a truncated methionine synthase, and a MTR-001 transcript with two insertions containing stop codons. Interactions between methionine synthase and cytosolic cobalamin trafficking chaperone MMACHC suggest a regulatory role of methionine synthase in the intracellular metabolism of cobalamin, through splicing of two transcripts that encode the full-size enzyme and a non-functional truncated protein, respectively)

Kozlowski, P.M.; Kamachi, T.; Kumar, M.; Yoshizawa, K. Reductive elimination pathway for homocysteine to methionine conversion in cobalamin-dependent methionine synthase (2012), J. Biol. Inorg. Chem., 17, 611-619.
Organisms: Escherichia coli
Protein: metH (P13009)
Substrates and products: the activation barrier for the reductive elimination reaction (24.4 kcal per mol) is almost four times higher than that for the SN2 reaction (7.3 kcal per mol). This energy demand is rooted in the structural distortion of the corrin ring that is induced en route to the formation of the triangular transition state. The reductive elimination reaction demands the syn accommodation of the methyl group and the substrate over the upper face of the corrin ring, which also accounts for the high energy demand of the reaction. Therefore the reductive elimination pathway for MetH-catalyzed methyl transfer cannot be considered as one of the possible mechanistic routes
Names used: MetH

Kumar, N.; Kozlowski, P.M. Mechanistic insights for formation of an organometallic Co-C bond in the methyl transfer reaction catalyzed by methionine synthase (2013), J. Phys. Chem. B, 117, 16044-16057.
Organisms: Thermotoga maritima, Thermotoga maritima ATCC 43589
Protein: TM_0268 (Q9WYA5) [Thermotoga maritima, Thermotoga maritima ATCC 43589]
Crystal structure: hybrid quantum mechanics/molecular mechanics computations reveal the traditionally assumed SN2 mechanism for formation the CH3-cob(III)alamin resting state. The activation energy barrier for the SN2 reaction is 8-9 kcal/mol, which is comparable with respect to the determined experimental rate constant. Alternatively, an electron transfer based radical mechanism is possible, where first an electron transfer from His-on cob(I)alamin to the pterin ring of the protonated CH3-H4-folate takes place, forming the CoII(d7)-pterin radical diradical state, followed by a methyl radical transfer. The major advantage of electron transfer is that a methyl radical can be transferred at a longer distance, which does not require the close proximity of two binding modules of MetH as does the SN2 type. The protonation event must take place either prior to or during the methyl transfer reaction in a ternary complex [Thermotoga maritima]

Bassila, C.; Ghemrawi, R.; Flayac, J.; Froese, D.S.; Baumgartner, M.R.; Gueant, J.L.; Coelho, D. Methionine synthase and methionine synthase reductase interact with MMACHC and with MMADHC (2017), Biochim. Biophys. Acta, 1863, 103-112 .
Organisms: Homo sapiens
Protein: MTR (Q99707)
Function: physiological function (MMACHC plays an important role in the interaction of methionine synthase with methionine synthase reductase MSR. In a multifunctional protein complex containing at least MMACHC, methionine synthase and MSR, the presence of each protein would strengthen the interactions between the two others)
Source tissue: fibroblast (expression of both active 140 kDa form and the inactive truncated 124 kDa isoform); Hep-G2 cell (expression of both active 140 kDa form and the inactive truncated 124 kDa isoform)

Ellis, K.A.; Cohen, N.R.; Moreno, C.; Marchetti, A. Cobalamin-independent methionine synthase distribution and influence on vitamin B12 growth requirements in marine diatoms (2017), Protist, 168, 32-47 .
Organisms: Pseudo-nitzschia granii
Protein: A0A088GF04
Function: physiological function (Pseudo-nitzschia granii only possesses the B12-dependent form of methionine synthase, MetH, and cannot grow without the vitamin. Growth without B12 results in significant increase in transcripts of the MetH gene)
Names used: MetH